# mitochondrion
Organism: Homo sapiens
Source: Ramilowski location, location

Members (1665):
1. AADAT, AARD, AARS1, AARS2, AARSD1, AASS, ABAT, ABCB10, ABCB6, ABCB7, ABCB8, ABCD3, ABCE1, ABCF2, ABCG1, ABHD10, ABHD11, ABHD14B, ABHD16A, ABHD18, ABHD4, ABHD5, ABHD6, ABHD8, ABL1, ABTB2, ACAA1, ACAA2, ACACB, ACAD10, ACAD11, ACAD8, ACAD9, ACADL, ACADM, ACADS, ACADSB, ACADVL, ACAP1, ACAT1, ACBD3, ACCS, ACLY, ACO2, ACOD1, ACOT13, ACOT2, ACOT7, ACOT9, ACOX1
2. ACP6, ACSBG1, ACSF2, ACSF3, ACSL1, ACSL3, ACSL4, ACSL5, ACSM1, ACSM2A, ACSM2B, ACSM3, ACSM4, ACSM5, ACSM6, ACSS1, ACSS3, ACTA2, ACTB, ACTN1, ACTN4, ACYP1, ACYP2, ADAT2, ADCK1, ADCK2, ADCK5, ADCY10, ADD1, ADH1B, ADHFE1, ADPRS, AFG2A, AFG3L2, AGGF1, AGMAT, AGPAT5, AGPS, AGTPBP1, AGXT, AGXT2, AIFM1, AIFM2, AIFM3, AK2, AK3, AK4, AKAP1, AKAP10, AKR1A1
3. ALAD, ALAS1, ALAS2, ALDH18A1, ALDH1B1, ALDH1L2, ALDH2, ALDH4A1, ALDH5A1, ALDH6A1, ALDH7A1, ALDOA, ALDOC, ALKBH1, ALKBH7, ALOX12B, ALOX15B, ALYREF, AMACR, AMT, ANKRD16, ANKRD18B, ANKRD24, ANKRD29, ANKRD33, ANKRD36C, ANKRD61, ANKRD7, ANKS1A, ANKS4B, ANXA1, ANXA6, AP2A1, AP2B1, AP5M1, APEX1, APEX2, APOO, ARAF, ARG2, ARHGDIB, ARIH2OS, ASAH2, ASB1, ASB11, ASB13, ASB17, ASB5, ASB9, ASPA
4. ASPDH, ASRGL1, ATAD1, ATAD3A, ATAD3B, ATCAY, ATL3, ATP1A1, ATP2A1, ATP2A2, ATP2A3, ATP2B1, ATP5F1A, ATP5F1B, ATP5F1C, ATP5F1D, ATP5F1E, ATP5IF1, ATP5MC2, ATP5MC3, ATP5ME, ATP5MF, ATP5MG, ATP5MGL, ATP5MJ, ATP5PB, ATP5PD, ATP5PF, ATP5PO, ATP6V0A1, ATP6V1B2, ATP6V1F, ATP7B, ATPAF1, ATPAF2, AUH, AURKA, AURKB, AZIN1, AZIN2, AZU1, BAAT, BAD, BAK1, BAX, BBC3, BCAP31, BCAT1, BCAT2, BCKDHA
5. BCKDHB, BCKDK, BCL2, BCL2A1, BCL2L10, BCL2L11, BCL2L13, BCL2L14, BCL2L2, BCLAF3, BCO1, BCO2, BCS1L, BDH1, BID, BIN3, BLID, BLK, BLOC1S1, BLTP2, BMF, BNC1, BNIP1, BNIP3, BNIP3L, BOK, BPHL, BRCA1, BUB3, C11orf71, C14orf119, C15orf62, C19orf12, C1QBP, C1orf53, C3orf33, C4orf36, C8orf82, CA5A, CA5B, CABLES1, CABS1, CALR, CALU, CAND1, CANX, CAPRIN2, CAPZB, CARS2, CASP2
6. CASP3, CASP4, CASP8, CASP8AP2, CASQ1, CASTOR2, CAT, CAVIN1, CBR4, CBS, CCAR2, CCDC47, CCDC90B, CCHCR1, CCT2, CCT4, CCT7, CCT8, CDADC1, CDIPT, CDK1, CDS1, CELF1, CELF5, CELF6, CEND1, CEP41, CFAP410, CFAP45, CFAP47, CFAP77, CFAP91, CFL1, CFTR, CHCHD10, CHCHD2, CHCHD3, CHCHD4, CHCHD7, CHD3, CHD4, CIDEB, CISD3, CKAP5, CKMT1A, CKMT2, CKS1B, CLCN6, CLIC1, CLIC2
7. CLIC3, CLIC4, CLIC5, CLIC6, CLN3, CLPP, CLPTM1L, CLPX, CLTC, CLYBL, CMC1, CMC2, CMC4, CMPK2, CMSS1, CNN2, COA4, COA5, COA6, COA8, COASY, COPA, COPB1, COPB2, COQ10A, COQ10B, COQ3, COQ4, COQ5, COQ6, COQ7, COQ8A, COQ8B, COQ9, CORO1A, COX10, COX11, COX15, COX17, COX18, COX4I1, COX4I2, COX5A, COX5B, COX6A1, COX6B1, COX6B2, COX6C, COX7A1, COX7A2
8. COX7A2L, COX7B, COX7B2, COX8A, COX8C, CPOX, CPS1, CPT1A, CPT1B, CPT1C, CPT2, CRAT, CRY1, CRY2, CRYZ, CRYZL1, CS, CSE1L, CSKMT, CTSB, CTSC, CTSD, CTSH, CUTA, CXADR, CXorf1, CYB561, CYB5A, CYB5B, CYB5D1, CYB5R1, CYB5R3, CYC1, CYCS, CYP11A1, CYP11B1, CYP11B2, CYP24A1, CYP27A1, CYP27B1, CYP27C1, CYP2A6, CYP2A7, CYP2B6, CYP2S1, CYP4F11, D2HGDH, DALRD3, DAP3, DARS2
9. DBI, DBNDD2, DBT, DCTN6, DCXR, DDAH2, DDIT4, DDOST, DDX28, DDX50, DECR1, DEGS1, DELE1, DGLUCY, DGUOK, DHDDS, DHFR2, DHODH, DHRS1, DHRS2, DHRS7C, DHTKD1, DHX30, DHX32, DIABLO, DIAPH1, DLAT, DLD, DLST, DMAC2L, DMGDH, DNA2, DNAJA2, DNAJA3, DNAJB11, DNAJC16, DNAJC17, DNAJC22, DNAJC28, DNAJC4, DNLZ, DNM1, DNM2, DNMT1, DUS1L, DUS2, DUS4L, DUT, DYNC1H1, DYNLL1
10. EARS2, ECH1, ECHDC1, ECHDC2, ECHDC3, ECHS1, ECI1, ECI2, ECSIT, EEF1A1, EEF1D, EEF1G, EEF2, EEFSEC, EHHADH, EIF2B1, EIF2S1, EIF2S3, EIF5A, ELAC1, ELAC2, ELAVL1, ELMOD2, EMC1, EMC8, EMD, ENDOG, ENOSF1, EPB41L2, ERAL1, ERAP1, ERBB4, ERO1A, ERP29, ESYT1, ESYT2, ETFA, ETFB, ETFDH, ETFRF1, ETHE1, ETNPPL, EXOSC4, EXOSC5, EXOSC6, EZR, FAAH2, FADS1, FAHD1, FAHD2A
11. FAHD2B, FAM120AOS, FAM136A, FAM162A, FAM162B, FAM210A, FAM216B, FAM25A, FAM25C, FAM25G, FAM72A, FANCD2, FANCI, FARS2, FASN, FASTK, FASTKD2, FBXO47, FDX1, FDX2, FDXACB1, FDXR, FECH, FEN1, FH, FHL2, FHL3, FIBP, FIS1, FKBP2, FKBP4, FKBP8, FLNA, FLOT2, FMC1, FMO3, FN3K, FN3KRP, FOXL2NB, FOXRED1, FPGS, FTCDNL1, FTH1, FTHL17, FTL, FTMT, FUS, FXN, G0S2, GADD45GIP1
12. GAP43, GAPDH, GARS1, GART, GATB, GATC, GATD3, GATM, GBE1, GCAT, GCDH, GCK, GCNA, GCSH, GET3, GFER, GFM1, GFM2, GFPT1, GFPT2, GIMAP5, GIMAP8, GK, GK2, GLDC, GLG1, GLOD4, GLRX2, GLRX3, GLRX5, GLS, GLS2, GLUD1, GLUD2, GLUL, GLYAT, GLYATL3, GLYCTK, GNA12, GNAT2, GNB1, GNB4, GNG10, GNG13, GNG2, GNG3, GNG5, GOLGA7, GOLGA8A, GOLGA8B
13. GOLGB1, GOT1, GOT2, GPAA1, GPAM, GPD1, GPD2, GPI, GPT, GPT2, GPX1, GPX4, GPX7, GPX8, GRAMD4, GRB10, GRK4, GRPEL1, GRPEL2, GRSF1, GRXCR1, GSN, GSR, GSS, GSTA4, GSTK1, GSTP1, GTPBP3, GTPBP8, GUF1, GUK1, H1-10, H1-2, HACD3, HADH, HADHA, HADHB, HAGH, HAP1, HAX1, HCCS, HCFC1, HCLS1, HDAC1, HDAC7, HDHD2, HDHD5, HEBP2, HEMK1, HEMK2
14. HIBADH, HIBCH, HINT1, HINT2, HK1, HK2, HLCS, HMBS, HMGB1, HMGB2, HMGCL, HMGCLL1, HMGCS2, HMMR, HMOX1, HMOX2, HNRNPA0, HNRNPA1, HNRNPA2B1, HNRNPC, HNRNPD, HNRNPDL, HNRNPH3, HNRNPK, HNRNPL, HNRNPM, HNRNPR, HNRNPU, HOGA1, HPN, HRAS, HRK, HSCB, HSD11B2, HSD17B10, HSD17B12, HSD17B13, HSD17B2, HSD17B4, HSD17B8, HSD3B2, HSDL1, HSP90AA1, HSP90AB1, HSP90B1, HSPA1L, HSPA5, HSPA8, HSPA9, HSPD1
15. HSPE1, HTRA2, HUS1, HUS1B, HVCN1, HYOU1, IARS1, IARS2, IBA57, IDH1, IDH2, IDH3A, IDH3B, IDH3G, IFI27, IFI6, IFIT3, ILF3, IMMT, INMT, INPP5B, IP6K2, IPO5, IQCF3, IQCN, IQGAP1, IRAK1BP1, ISCA1, ISCA2, ISCU, ISOC2, ITGB2, IVD, JTB, KANK2, KARS1, KCNAB2, KCNE5, KCNJ11, KCNJ8, KGD4, KIF1B, KIF4A, KIF5A, KIF5B, KIFBP, KLK6, KMO, KPNB1, KRAS
16. KYAT1, L2HGDH, LACTB, LACTB2, LACTBL1, LAMP1, LAMP2, LARS1, LARS2, LBR, LCLAT1, LCP1, LDHC, LDHD, LETM1, LGALS12, LGMN, LIAS, LIG3, LINC03040, LIPT1, LIPT2, LMAN2, LMNB1, LONP1, LRPPRC, LRRC10, LRRK2, LSS, LUZP1, LUZP6, LYRM2, LYRM4, LYRM7, LYRM9, MACF1, MACROD1, MAIP1, MAL, MALSU1, MAOA, MAOB, MAPK10, MAPK12, MAPRE2, MARCHF5, MARS1, MARS2, MATR3, MAVS
17. MBD3, MCAT, MCCC1, MCCC2, MCCD1, MCEE, MCL1, MCM3, MCM5, MDH1, MDH2, ME2, ME3, MEAK7, MECR, MED18, METAP1D, METTL17, MFN1, MFN2, MGAM, MGARP, MGLL, MGME1, MICOS13, MICU2, MICU3, MIPEP, MLYCD, MMAA, MMAB, MMADHC, MMP2, MMUT, MOCOS, MOCS1, MOGS, MPST, MPV17, MRM1, MRM3, MRPL1, MRPL10, MRPL11, MRPL12, MRPL13, MRPL14, MRPL15, MRPL16, MRPL17
18. MRPL18, MRPL19, MRPL2, MRPL20, MRPL21, MRPL22, MRPL23, MRPL24, MRPL27, MRPL28, MRPL3, MRPL30, MRPL32, MRPL33, MRPL34, MRPL35, MRPL36, MRPL37, MRPL38, MRPL39, MRPL4, MRPL40, MRPL41, MRPL42, MRPL43, MRPL44, MRPL45, MRPL46, MRPL47, MRPL48, MRPL49, MRPL50, MRPL51, MRPL52, MRPL53, MRPL54, MRPL55, MRPL57, MRPL58, MRPL9, MRPS10, MRPS11, MRPS12, MRPS14, MRPS15, MRPS16, MRPS17, MRPS18A, MRPS18B, MRPS18C
19. MRPS2, MRPS21, MRPS22, MRPS23, MRPS24, MRPS25, MRPS26, MRPS27, MRPS28, MRPS30, MRPS31, MRPS33, MRPS34, MRPS35, MRPS5, MRPS6, MRPS7, MRPS9, MRRF, MRS2, MSN, MSRA, MSRB1, MSRB2, MSRB3, MSTO1, MT-ATP6, MT-CO2, MT-CO3, MT-CYB, MT-ND1, MT-ND2, MT-ND3, MT-ND4, MT-ND4L, MT-ND5, MT-ND6, MT1A, MT3, MTCH1, MTCH2, MTCP1, MTERF1, MTERF2, MTERF3, MTERF4, MTFMT, MTFR1, MTFR1L, MTFR2
20. MTG1, MTG2, MTHFD1, MTHFD1L, MTHFD2, MTHFD2L, MTHFS, MTIF2, MTIF3, MTO1, MTOR, MTPAP, MTRF1, MTRF1L, MTRFR, MTUS1, MTX1, MTX2, MUC1, MUTYH, MYCBP, MYG1, MYH1, MYH9, MYOC, Mgu, NADK, NADK2, NAGS, NANP, NAP1L1, NAPG, NARS2, NAXD, NAXE, NBAS, NCAPD2, NCAPD3, NCKAP1, NCKAP1L, NCOA7, NDFIP2, NDUFA1, NDUFA10, NDUFA11, NDUFA12, NDUFA13, NDUFA2, NDUFA3, NDUFA4
21. NDUFA5, NDUFA6, NDUFA7, NDUFA8, NDUFA9, NDUFAB1, NDUFAF1, NDUFAF2, NDUFAF3, NDUFAF4, NDUFAF6, NDUFAF7, NDUFB10, NDUFB11, NDUFB2, NDUFB6, NDUFB7, NDUFB9, NDUFS1, NDUFS2, NDUFS4, NDUFS5, NDUFS6, NDUFS7, NDUFS8, NDUFV1, NDUFV2, NDUFV3, NEIL2, NFKB1, NFKBIA, NFS1, NFU1, NGB, NGRN, NIPSNAP1, NIPSNAP2, NIPSNAP3A, NIT1, NKTR, NLN, NLRP5, NME1, NME2, NME3, NME4, NME6, NME8, NMNAT2, NMNAT3
22. NNT, NOL3, NOMO1, NONO, NPEPPS, NPIPA2, NPIPB11, NPIPB3, NPIPB4, NPIPB5, NPIPB6, NPIPB8, NQO1, NR3C1, NR4A1, NSDHL, NSUN3, NSUN4, NT5C3A, NT5M, NTHL1, NUBPL, NUDT1, NUDT17, NUDT18, NUDT19, NUDT2, NUDT6, NUDT8, NUDT9, NUMA1, NUP155, NUP210, NUP93, NUP98, OAS1, OAS2, OAT, ODC1, OGDH, OGDHL, OGG1, OGT, OLFM4, OMA1, OPA1, OPA3, OSBPL8, OSGEP, OSGEPL1
23. OTC, OXA1L, OXCT1, OXCT2, OXLD1, OXNAD1, OXR1, OXSM, P4HB, PABPC5, PACS2, PAK5, PAM16, PANK2, PAPSS1, PAPSS2, PARG, PARK7, PARL, PARS2, PC, PCBP1, PCCA, PCCB, PCK1, PCK2, PDCD10, PDE12, PDF, PDHA1, PDHA2, PDHB, PDHX, PDIA3, PDIA4, PDIA6, PDK1, PDK2, PDK3, PDK4, PDP1, PDP2, PDPR, PDS5A, PDSS1, PDSS2, PDXP, PEPD, PET100, PET117
24. PEX16, PEX3, PFDN2, PFDN4, PFKFB2, PGK1, PGM3, PGP, PGR, PGS1, PHAF1, PHB1, PHB2, PHGDH, PHLDA3, PHLPP1, PHYKPL, PI4K2A, PI4KB, PIF1, PIGS, PIN4, PINK1, PIR, PISD, PITRM1, PLAAT1, PLAAT2, PLAAT5, PLEC, PLSCR3, PMAIP1, PMPCA, PMPCB, PNKD, PNPLA6, PNPLA8, PNPO, PNPT1, POLG, POLG2, POLRMT, POR, POTEB2, POTEC, POTED, POTEH, PP2D1, PPA1, PPA2
25. PPAT, PPIA, PPIB, PPID, PPIF, PPL, PPM1D, PPM1F, PPM1K, PPME1, PPOX, PPP1CA, PPP1CC, PPP2R2B, PPP4C, PPTC7, PRDX1, PRDX3, PRDX4, PRDX5, PRELID1, PRELID2, PRELID3A, PRELID3B, PREP, PRKACA, PRKAG1, PRKCD, PRKD1, PRKD3, PRKDC, PRKN, PRODH, PRODH2, PRORP, PSAT1, PSMC2, PSPH, PTCD1, PTCD2, PTCD3, PTDSS1, PTDSS2, PTER, PTGES2, PTPN21, PTPN6, PTPRC, PTRH1, PTRH2
26. PUS1, PYCARD, PYCR1, PYCR2, PYGB, PYGL, PYURF, QPRT, QRSL1, QTRT1, QTRT2, R3HCC1, RAB10, RAB11A, RAB11FIP5, RAB14, RAB1B, RAB21, RAB2A, RAB31, RAB32, RAB33B, RAB3GAP2, RAB40AL, RAB5C, RAB7A, RAB8A, RAD51, RAD51C, RAE1, RAF1, RALA, RALY, RAN, RANBP2, RAP1A, RAPGEF3, RASSF1, RBBP4, RBFA, RBIS, RBM12, RBM24, RBM38, RBM45, RBP2, RCC2, RD3, RECQL, RETSAT
27. REXO2, RFC5, RGL4, RGS2, RHBDD1, RHOT1, RHOT2, RIDA, RIPK3, RIPOR2, RMDN3, RMND1, RNASEH1, RNASEH2A, RNASEL, RNF130, RPE65, RPL11, RPL12, RPL13, RPL15, RPL18, RPL23, RPL23A, RPL27A, RPL29, RPL34, RPL39, RPL39L, RPL6, RPL7, RPL8, RPL9P8, RPLP0, RPLP1, RPN1, RPN2, RPS13, RPS19, RPS2, RPS5, RPS6KB1, RSAD1, RSAD2, RTL10, RTN4, RTN4IP1, SAMM50, SARDH, SARM1
28. SARS1, SARS2, SAT1, SATB1, SCCPDH, SCD, SCO1, SCO2, SCP2, SDF2L1, SDHA, SDHAF1, SDHAF2, SDHAF3, SDHAF4, SDHB, SDHD, SEC14L1, SEC14L3, SEC14L4, SEC14L5, SEC14L6, SEC22B, SEC63, SEPTIN1, SEPTIN2, SEPTIN4, SEPTIN7, SERAC1, SERHL, SERHL2, SERP1, SERP2, SETD3, SETD4, SETD9, SFXN1, SFXN5, SGK1, SGPL1, SH3BP5, SH3BP5L, SH3GLB1, SHC1, SHMT1, SHMT2, SIRT1, SIRT3, SIRT4, SIRT5
29. SIVA1, SLC16A1, SLC25A1, SLC25A10, SLC25A11, SLC25A12, SLC25A13, SLC25A14, SLC25A15, SLC25A16, SLC25A19, SLC25A2, SLC25A20, SLC25A23, SLC25A25, SLC25A26, SLC25A28, SLC25A31, SLC25A32, SLC25A33, SLC25A39, SLC25A4, SLC25A40, SLC25A47, SLC25A5, SLC25A6, SLC35F6, SLC3A1, SLC3A2, SLC4A1, SLC4A1AP, SLC7A5, SLC9A6, SLIRP, SLIT3, SMAD5, SMC1B, SMC2, SMC3, SMC4, SMCO3, SMCP, SMDT1, SMIM10, SMIM7, SMOX, SMPD4, SNN, SNRNP200, SOD2
30. SPANXN2, SPART, SPATA19, SPATA9, SPG11, SPG21, SPG7, SPHK1, SPHK2, SPNS1, SPRYD3, SPTA1, SPTB, SPTLC2, SQOR, SRBD1, SRPRA, SRPRB, SRR, SRSF3, SSBP1, SSR1, SSR3, SSR4, STAM, STAP1, STAR, STARD10, STARD3, STARD4, STARD5, STARD7, STAT3, STBD1, STK11, STMP1, STOML2, STPG4, STT3B, SUB1, SUCLA2, SUCLG1, SUCLG2, SUGCT, SUOX, SUPV3L1, SURF1, SURF4, SYNE2, SYNJ2
31. SYNJ2BP, TAB1, TACO1, TAFAZZIN, TAMM41, TANC1, TANC2, TARS1, TAT, TBRG4, TCAIM, TCHP, TDRD7, TDRKH, TECR, TEFM, TERT, TEX30, TFAM, TFB1M, TFB2M, TFRC, THEM4, THEM5, THNSL1, THOC2, TIA1, TIAL1, TIMM10, TIMM10B, TIMM13, TIMM17A, TIMM17B, TIMM22, TIMM23, TIMM44, TIMM50, TIMM8A, TIMM8B, TIMM9, TK2, TKTL1, TKTL2, TLDC2, TLNRD1, TM9SF2, TMED10, TMED9, TMEM177, TMEM243
32. TMEM249, TMEM68, TMEM70, TMEM8B, TMLHE, TMPO, TMTC2, TMX1, TOMM20, TOMM22, TOMM34, TOMM40, TOMM7, TOMM70, TOP1MT, TOP3A, TP53, TP53AIP1, TPT1, TRA2A, TRA2B, TRAF3, TRAK1, TRAK2, TRAP1, TRAPPC1, TRAPPC3L, TRAPPC4, TRAPPC5, TRAPPC6A, TRAPPC6B, TRIAP1, TRIM28, TRIM31, TRIM39, TRIT1, TRMT1, TRMT10A, TRMT10B, TRMT10C, TRMT2B, TRMT5, TRMT61B, TRMU, TRNT1, TRPA1, TRPM2, TRPV6, TRRAP, TSFM
33. TSPO, TSPOAP1, TST, TTC19, TTLL10, TUBA1B, TUFM, TWNK, TXN2, TXNDC12, TXNDC9, TXNRD2, TYMS, UBE2I, UBE3A, UBTD2, UCK1, UCK2, UCKL1, UCP1, UCP2, UCP3, UFL1, UGGT1, UGGT2, UHRF1, UNG, UQCC1, UQCC2, UQCC5, UQCR11, UQCRB, UQCRC1, UQCRC2, UQCRFS1, UQCRH, URI1, UTP4, VAMP1, VAPA, VARS2, VCP, VDAC1, VDAC2, VDAC3, VHL, VIM, VPS26A, VPS26C, WARS1
34. WARS2, WWOX, XAF1, XAGE1B, XPNPEP3, XRCC3, XRCC5, YARS2, YJEFN3, YME1L1, YRDC, YWHAB, YWHAE, ZMPSTE24, ZNF22-AS1